Organism: Enterobacter sp. 638
Source: RegPrecise 3
Regulator type: RNA regulatory element
Size: 3 genes in 1 operons
Method: comparative genomics reconstruction; positions are relative to the first gene's start codon

Regulated operons:
Operon thrA-thrB-thrC
  Element: CGTTAGCACCACCAC... at -143 (score 109.9)
  thrA (Ent638_0564): Aspartokinase (EC 2.7.2.4) / Homoserine dehydrogenase (EC 1.1.1.3)
  thrB (Ent638_0565): Homoserine kinase (EC 2.7.1.39)
  thrC (Ent638_0566): Threonine synthase (EC 4.2.3.1)

Regulon: Thr_leader regulon
Biological process: Threonine biosynthesis
Regulator family: RF00506
Regulog: Thr_leader - Enterobacteriales
